Rha-GlcNAc-P-P-C50 (cpd23198) in ModelSEED biochemistry

formula C64H105NO16P2, charge -2, mass 1207.0; SMILES CC(=O)N[C@H]1[C@@H](OP(=O)([O-])OP(=O)([O-])OC/C=C(/C)CC/C=C(/C)CC/C=C(/C)CC/C=C(/C)CC/C=C(/C)CC/C=C(/C)CC/C=C(/C)CC/C=C(/C)CC/C=C(\C)CCC=C(C)C)O[C@H](CO)[C@@H](O)[C@@H]1O[C@@H]1O[C@@H](C)[C@H](O)[C@@H](O)[C@H]1O; InChIKey LTCQFZLIKIMFIG-DRJIPIRHSA-L

Synonyms: 6-deoxy-alpha-L-mannopyranosyl-(1->3)-2-acetamido-1-O-{[({[(2Z,6Z,10Z,14Z,18Z,22Z,26Z,30Z,34E)-3,7,11,15,19,23,27,31,35,39-decamethyltetraconta-2,6,10,14,18,22,26,30,34,38-decaen-1-yl]oxy}phosphinato)oxy]phosphinato}-2-deoxy-alpha-D-glucopyranose; alpha-L-Rha-(1->3)-alpha-D-GlcNAc-1-diphospho-trans,octacis-decaprenol(2-); alpha-L-Rhap-(1->3)-alpha-D-GlcNAc-P-P-C50; alpha-L-rhamnopyranosyl-(1->3)-2-acetamido-1-O-{[({[(2Z,6Z,10Z,14Z,18Z,22Z,26Z,30Z,34E)-3,7,11,15,19,23,27,31,35,39-decamethyltetraconta-2,6,10,14,18,22,26,30,34,38-decaen-1-yl]oxy}phosphinato)oxy]phosphinato}-2-deoxy-alpha-D-glucopyranose; alpha-L-rhamnopyranosyl-(1->3)-N-acetyl-alpha-D-glucosaminyl-diphospho-trans,octacis-decaprenol; alpha-L-rhamnosyl-(1->3)-N-acetyl-alpha-D-glucosaminyl-1-diphospho-trans,octacis-decaprenol(2-); alpha-L-rhamnosyl-(1->3)-N-acetyl-alpha-D-glucosaminyl-diphospho-trans,octa-cis-decaprenol; decaprenyl N-acetyl-glucosaminyl-N-rhamnosyl pyrophosphate

MetaCyc CPD-12028; ChEBI 67209

Formed in:
- dTDP-rhamnose + GlcNAc-PP-C50 <=> H+ + dTDP + Rha-GlcNAc-P-P-C50 (rxn21371, EC 2.4.1.-, 2.4.1.289)
Consumed in:
- UDP-D-galacto-1,4-furanose + Rha-GlcNAc-P-P-C50 <=> UDP + H+ + beta-D-Galf-Rha-GlcNAc-P-P-C50 (rxn21373, EC 2.4.1.-)
- 2 UDP-D-galacto-1,4-furanose + Rha-GlcNAc-P-P-C50 <=> 2 UDP + 2 H+ + beta-D-Galf-(1->5)-beta-D-Galf-Rha-GlcNAc-P-P-C50 (rxn40972, EC 2.4.1.287)